Reaction: NADP(+) (MNXM5) + a (3E)-enoyl-CoA (MNXM96402) = a (2E,4E)-(5,6-saturated)-dienoyl-CoA (MNXM729024) + NADPH (MNXM738702)
Not balanced or not checked.
Compounds:
- NADP(+) (MNXM5; chebi:58349), C21H25N7O17P3, charge -3, SMILES NC(=O)C1=CC=C[N+]([C@@H]2O[C@H](COP(=O)([O-])OP(=O)([O-])OC[C@H]3O[C@@H](N4C=NC5=C4N=CN=C5N)[C@H](OP(=O)([O-])[O-])[C@@H]3O)[C@@H](O)[C@H]2O)=C1
- a (3E)-enoyl-CoA (MNXM96402; chebi:58521), C25H35N7O17P3S*, charge -4, SMILES [*]/C=C/CC(=O)SCCNC(=O)CCNC(=O)[C@H](O)C(C)(C)COP(=O)([O-])OP(=O)([O-])OC[C@H]1O[C@@H](N2C=NC3=C2N=CN=C3N)[C@H](O)[C@@H]1OP(=O)([O-])[O-]
- a (2E,4E)-(5,6-saturated)-dienoyl-CoA (MNXM729024; chebi:85111), C27H37N7O17P3S*, charge -4, SMILES [*]C/C=C/C=C/C(=O)SCCNC(=O)CCNC(=O)[C@H](O)C(C)(C)COP(=O)([O-])OP(=O)([O-])OC[C@H]1O[C@@H](N2C=NC3=C2N=CN=C3N)[C@H](O)[C@@H]1OP(=O)([O-])[O-]
- NADPH (MNXM738702; chebi:57783), C21H26N7O17P3, charge -4, SMILES NC(=O)C1=CN([C@@H]2O[C@H](COP(=O)([O-])OP(=O)([O-])OC[C@H]3O[C@@H](N4C=NC5=C4N=CN=C5N)[C@H](OP(=O)([O-])[O-])[C@@H]3O)[C@@H](O)[C@H]2O)C=CC1

The same reaction in each source database:
- MetaCyc: a (3E)-3-enoyl-CoA + NADP+ <= a (2E,4E)-2,4-dienoyl-CoA + NADPH + H+

Names: 2,4-dienoyl-CoA reductase [(3E)-enoyl-CoA-producing]
EC numbers: 1.3.1.124 (2,4-dienoyl-CoA reductase [(3E)-enoyl-CoA-producing])
Source identifiers: MetaCyc RXN-7911
MetaNetX MNXR148656
